SMPD1: pathway-derived functional interactions
Reactome functional interaction network. Organism: Homo sapiens.

SMPD1 acts on and is inhibited (-) by [activation, inhibition] EGF.
SMPD1 inhibits (-) and is acted on by [activation, inhibition] SGMS1.
SMPD1 is acted on by [activation] BIRC3, CDK4, CRADD, FADD, FAS, FASLG, GAB2, GRB2, IL2, IL2RA, IL2RB, IL2RG, JAK1, JAK3, LCK, MADD, NSMAF, PIK3CA, PIK3R1, PTPN11, RIPK1, SHC1, SOS1, TNF, TNFRSF10B, TNFRSF1A, TNFSF10, TRADD, TRAF2.
SMPD1 is acted on by [expression control] RARA, TFAP2A.
SMPD1 is functionally linked, without direction, to [same reaction] ASAH1.